Organism: Roseovarius nubinhibens ISM
Source: RegPrecise 3
Regulator type: Transcription factor
Regulation mode: repressor
Size: 1 genes in 1 operons
Method: comparative genomics reconstruction; positions are relative to the first gene's start codon

Regulated operons:
Operon nrdJ
  Site: CTACAATATATAGTGT at -249 (score 5.3)
  nrdJ (ISM_14850): Ribonucleotide reductase of class II (coenzyme B12-dependent) (EC 1.17.4.1)

Regulon: NrdR regulon
Biological process: Deoxyribonucleotide biosynthesis
Effector: Deoxyribonucleotides
Regulator family: NrdR
Regulator locus tag: ISM_13025
Regulog: NrdR - Rhodobacterales
